Organism: Escherichia coli K-12 MG1655
General function: self proteolysis
Specific function: Rhs elements have a nonessential function. They may play an important role in the natural ecology of the cell.

Gene Ontology
Function: self proteolysis

Protein: Protein RhsA (rhsA, b3593, UniProt P16916)